MNXR195960: reaction in the MetaNetX namespace

Reaction: Tetracenomycin C + 2 NADP(+) + H2O = 2 H(+) + tetracenomycin A2 + 2 O2 + 2 NADPH
Mass and charge balanced.
Compounds:
- Tetracenomycin C (MNXM1367248; seedM:cpd04173), C23H20O11, charge 0, SMILES COC(=O)C1=C(OC)C=C2C=C3C(=O)[C@@]4(O)C(=O)C(OC)CC(=O)[C@@]4(O)C(=O)C3=C(O)C2=C1C
- NADP(+) (MNXM5; chebi:58349), C21H25N7O17P3, charge -3, SMILES NC(=O)C1=CC=C[N+]([C@@H]2O[C@H](COP(=O)([O-])OP(=O)([O-])OC[C@H]3O[C@@H](N4C=NC5=C4N=CN=C5N)[C@H](OP(=O)([O-])[O-])[C@@H]3O)[C@@H](O)[C@H]2O)=C1
- H2O (WATER; mnx:WATER), H2O, charge 0, SMILES [H]O[H]
- H(+) (MNXM1; mnx:PROTON), H, charge 1, SMILES [H+]
- tetracenomycin A2 (MNXM5942; chebi:32197), C23H18O8, charge 0, SMILES COC(=O)C1=C(OC)C=C2C=C3C(=O)C4=C(C(=O)C3=C(O)C2=C1C)C(O)=CC(OC)=C4
- O2 (MNXM735438; chebi:15379), O2, charge 0, SMILES O=O
- NADPH (MNXM738702; chebi:57783), C21H26N7O17P3, charge -4, SMILES NC(=O)C1=CN([C@@H]2O[C@H](COP(=O)([O-])OP(=O)([O-])OC[C@H]3O[C@@H](N4C=NC5=C4N=CN=C5N)[C@H](OP(=O)([O-])[O-])[C@@H]3O)[C@@H](O)[C@H]2O)C=CC1

The same reaction in each source database:
- ModelSEED rxn39763: 2 NADPH + 2 O2 + 2 H+ + Tetracenomycin A2 = H2O + 2 NADP + Tetracenomycin C
